5-hydroxy-N-formylkynurenine (Homo sapiens): relations recorded in Recon X
Pathway Commons derived these pairs by rule from the database's reactions. Any PMIDs belong to those reactions, and may not test the pair.

5-hydroxy-N-formylkynurenine is produced from 5-hydroxy-L-tryptophan [PMID 10564724].